TIM9 (SGD:S000007256)
Organism: Saccharomyces cerevisiae S288C
Type: Gene Ontology causal activity model

Annotated activities:
- TIM9 acts in protein insertion into mitochondrial inner membrane [direct assay, genetic interaction, mutant phenotype: PMID 10469659, PMID 9822593, PMID 9889188]
- TIM9 has unfolded protein holdase activity [direct assay, genetic interaction: PMID 9822593]
- TIM9 has zinc ion binding [automatically integrated combinatorial: PMID 30358795]
Other statements:
- TIM9 (located in mitochondrion) [high throughput direct assay: PMID 16823961]
- TIM9 (located in mitochondrion) [high throughput direct assay: PMID 24769239]
- TIM9 (part of TIM22 mitochondrial import inner membrane insertion complex) [direct assay: PMID 9495346]
- TIM9 (part of Tim9-Tim10 complex) [direct assay: PMID 9822593]
- TIM9 (part of Tim9-Tim10 complex) [direct assay: PMID 9889188]